ModelSEED model template for Gram-positive bacteria, version 7. Each reaction is followed by the functional roles that bring it into a model.

NADPH + H+ + 4-methyl-trans-hex-2-enoyl-ACP => NADP + 4-methyl-hexanoyl-ACP (rxn05362; conditional)
  requires: Enoyl-[acyl-carrier-protein] reductase [NADPH] (EC 1.3.1.10)
NADPH + H+ + 6-methyl-trans-oct-2-enoyl-ACP => NADP + 6-methyl-octanoyl-ACP (rxn05366; conditional)
  requires: Enoyl-[acyl-carrier-protein] reductase [NADPH] (EC 1.3.1.10)
NADPH + H+ + 8-methyl-trans-dec-2-enoyl-ACP => NADP + 8-methyl-decanoyl-ACP (rxn05370; conditional)
  requires: Enoyl-[acyl-carrier-protein] reductase [NADPH] (EC 1.3.1.10)
NADPH + H+ + 10-methyl-trans-dodec-2-enoyl-ACP => NADP + 10-methyl-dodecanoyl-ACP (rxn05374; conditional)
  requires: Enoyl-[acyl-carrier-protein] reductase [NADPH] (EC 1.3.1.10)
NADPH + H+ + 12-methyl-trans-tetra-dec-2-enoyl-ACP => NADP + 12-methyl-tetra-decanoyl-ACP (rxn05378; conditional)
  requires: Enoyl-[acyl-carrier-protein] reductase [NADPH] (EC 1.3.1.10)
NADPH + H+ + 14-methyl-trans-hexa-dec-2-enoyl-ACP => NADP + 14-methyl-hexa-decanoyl-ACP (rxn05382; conditional)
  requires: Enoyl-[acyl-carrier-protein] reductase [NADPH] (EC 1.3.1.10)
NADPH + H+ + 5-methyl-trans-hex-2-enoyl-ACP => NADP + 5-methyl-hexanoyl-ACP (rxn05387; conditional)
  requires: Enoyl-[acyl-carrier-protein] reductase [NADPH] (EC 1.3.1.10)
NADPH + H+ + 7-methyl-trans-oct-2-enoyl-ACP => NADP + 7-methyl-octanoyl-ACP (rxn05391; conditional)
  requires: Enoyl-[acyl-carrier-protein] reductase [NADPH] (EC 1.3.1.10)
NADPH + H+ + 9-methyl-trans-dec-2-enoyl-ACP => NADP + 9-methyl-decanoyl-ACP (rxn05395; conditional)
  requires: Enoyl-[acyl-carrier-protein] reductase [NADPH] (EC 1.3.1.10)
NADPH + H+ + 11-methyl-trans-dodec-2-enoyl-ACP => NADP + 11-methyl-dodecanoyl-ACP (rxn05399; conditional)
  requires: Enoyl-[acyl-carrier-protein] reductase [NADPH] (EC 1.3.1.10)
NADPH + H+ + 13-methyl-trans-tetra-dec-2-enoyl-ACP => NADP + 13-methyl-tetra-decanoyl-ACP (rxn05403; conditional)
  requires: Enoyl-[acyl-carrier-protein] reductase [NADPH] (EC 1.3.1.10)
NADPH + H+ + 15-methyl-trans-hexa-dec-2-enoyl-ACP => NADP + 15-methyl-hexa-decanoyl-ACP (rxn05407; conditional)
  requires: Enoyl-[acyl-carrier-protein] reductase [NADPH] (EC 1.3.1.10)
NADPH + H+ + 4-methyl-trans-pent-2-enoyl-ACP => NADP + 4-methyl-pentanoyl-ACP (rxn05412; conditional)
  requires: Enoyl-[acyl-carrier-protein] reductase [NADPH] (EC 1.3.1.10)
NADPH + H+ + 6-methyl-trans-hept-2-enoyl-ACP => NADP + 6-methyl-heptanoyl-ACP (rxn05416; conditional)
  requires: Enoyl-[acyl-carrier-protein] reductase [NADPH] (EC 1.3.1.10)
NADPH + H+ + 8-methyl-trans-non-2-enoyl-ACP => NADP + 8-methyl-nonanoyl-ACP (rxn05420; conditional)
  requires: Enoyl-[acyl-carrier-protein] reductase [NADPH] (EC 1.3.1.10)
NADPH + H+ + 10-methyl-trans-undec-2-enoyl-ACP => NADP + 10-methyl-undecanoyl-ACP (rxn05424; conditional)
  requires: Enoyl-[acyl-carrier-protein] reductase [NADPH] (EC 1.3.1.10)
NADPH + H+ + 12-methyl-trans-tridec-2-enoyl-ACP => NADP + 12-methyl-tridecanoyl-ACP (rxn05428; conditional)
  requires: Enoyl-[acyl-carrier-protein] reductase [NADPH] (EC 1.3.1.10)
NADPH + H+ + 14-methyl-trans-pentadec-2-enoyl-ACP => NADP + 14-methyl-pentadecanoyl-ACP (rxn05432; conditional)
  requires: Enoyl-[acyl-carrier-protein] reductase [NADPH] (EC 1.3.1.10)
NADH + H+ + 4-methyl-trans-hex-2-enoyl-ACP => NAD + 4-methyl-hexanoyl-ACP (rxn05433; conditional)
  requires: Enoyl-[acyl-carrier-protein] reductase [NADH] (EC 1.3.1.9)
NADH + H+ + 6-methyl-trans-oct-2-enoyl-ACP => NAD + 6-methyl-octanoyl-ACP (rxn05434; conditional)
  requires: Enoyl-[acyl-carrier-protein] reductase [NADH] (EC 1.3.1.9)
NADH + H+ + 8-methyl-trans-dec-2-enoyl-ACP => NAD + 8-methyl-decanoyl-ACP (rxn05435; conditional)
  requires: Enoyl-[acyl-carrier-protein] reductase [NADH] (EC 1.3.1.9)
NADH + H+ + 10-methyl-trans-dodec-2-enoyl-ACP => NAD + 10-methyl-dodecanoyl-ACP (rxn05436; conditional)
  requires: Enoyl-[acyl-carrier-protein] reductase [NADH] (EC 1.3.1.9)
NADH + H+ + 12-methyl-trans-tetra-dec-2-enoyl-ACP => NAD + 12-methyl-tetra-decanoyl-ACP (rxn05437; conditional)
  requires: Enoyl-[acyl-carrier-protein] reductase [NADH] (EC 1.3.1.9)
NADH + H+ + 14-methyl-trans-hexa-dec-2-enoyl-ACP => NAD + 14-methyl-hexa-decanoyl-ACP (rxn05438; conditional)
  requires: Enoyl-[acyl-carrier-protein] reductase [NADH] (EC 1.3.1.9)
NADH + H+ + 5-methyl-trans-hex-2-enoyl-ACP => NAD + 5-methyl-hexanoyl-ACP (rxn05439; conditional)
  requires: Enoyl-[acyl-carrier-protein] reductase [NADH] (EC 1.3.1.9)
NADH + H+ + 7-methyl-trans-oct-2-enoyl-ACP => NAD + 7-methyl-octanoyl-ACP (rxn05440; conditional)
  requires: Enoyl-[acyl-carrier-protein] reductase [NADH] (EC 1.3.1.9)
NADH + H+ + 9-methyl-trans-dec-2-enoyl-ACP => NAD + 9-methyl-decanoyl-ACP (rxn05441; conditional)
  requires: Enoyl-[acyl-carrier-protein] reductase [NADH] (EC 1.3.1.9)
NADH + H+ + 11-methyl-trans-dodec-2-enoyl-ACP => NAD + 11-methyl-dodecanoyl-ACP (rxn05442; conditional)
  requires: Enoyl-[acyl-carrier-protein] reductase [NADH] (EC 1.3.1.9)
NADH + H+ + 13-methyl-trans-tetra-dec-2-enoyl-ACP => NAD + 13-methyl-tetra-decanoyl-ACP (rxn05443; conditional)
  requires: Enoyl-[acyl-carrier-protein] reductase [NADH] (EC 1.3.1.9)
NADH + H+ + 15-methyl-trans-hexa-dec-2-enoyl-ACP => NAD + 15-methyl-hexa-decanoyl-ACP (rxn05444; conditional)
  requires: Enoyl-[acyl-carrier-protein] reductase [NADH] (EC 1.3.1.9)
NADH + H+ + 4-methyl-trans-pent-2-enoyl-ACP => NAD + 4-methyl-pentanoyl-ACP (rxn05445; conditional)
  requires: Enoyl-[acyl-carrier-protein] reductase [NADH] (EC 1.3.1.9)
NADH + H+ + 6-methyl-trans-hept-2-enoyl-ACP => NAD + 6-methyl-heptanoyl-ACP (rxn05446; conditional)
  requires: Enoyl-[acyl-carrier-protein] reductase [NADH] (EC 1.3.1.9)
NADH + H+ + 8-methyl-trans-non-2-enoyl-ACP => NAD + 8-methyl-nonanoyl-ACP (rxn05447; conditional)
  requires: Enoyl-[acyl-carrier-protein] reductase [NADH] (EC 1.3.1.9)
NADH + H+ + 10-methyl-trans-undec-2-enoyl-ACP => NAD + 10-methyl-undecanoyl-ACP (rxn05448; conditional)
  requires: Enoyl-[acyl-carrier-protein] reductase [NADH] (EC 1.3.1.9)
NADH + H+ + 12-methyl-trans-tridec-2-enoyl-ACP => NAD + 12-methyl-tridecanoyl-ACP (rxn05449; conditional)
  requires: Enoyl-[acyl-carrier-protein] reductase [NADH] (EC 1.3.1.9)
NADH + H+ + 14-methyl-trans-pentadec-2-enoyl-ACP => NAD + 14-methyl-pentadecanoyl-ACP (rxn05450; conditional)
  requires: Enoyl-[acyl-carrier-protein] reductase [NADH] (EC 1.3.1.9)
NADPH + H+ + trans-Octodec-2-enoyl-ACP => NADP + Octodecanoyl-ACP (rxn05463; conditional)
  requires: Enoyl-[acyl-carrier-protein] reductase [NADPH] (EC 1.3.1.10) OR Enoyl-[acyl-carrier-protein] reductase [NADPH, Si-specific] (EC 1.3.1.10) OR Enoyl-[acyl-carrier-protein] reductase [NADPH] (EC 1.3.1.104), FabL
NADH + H+ + trans-Octodec-2-enoyl-ACP => NAD + Octodecanoyl-ACP (rxn05464; conditional)
  requires: Enoyl-[acyl-carrier-protein] reductase [NADH] (EC 1.3.1.9)
H2O + CDP-1,2-didodecanoylglycerol => CMP + H+ + 1,2-didodecanoyl-sn-glycerol 3-phosphate (rxn08199; conditional)
  requires: CDP-diacylglycerol pyrophosphatase (EC 3.6.1.26)
H2O + 1,2-didodecanoyl-sn-glycerol 3-phosphate <=> H+ + ddca + 2-dodecanoyl-sn-glycerol 3-phosphate (rxn09123; conditional)
  requires: Phospholipase A1 precursor (EC 3.1.1.32, EC 3.1.1.4)
H2O + CDP-1,2-ditetradecanoylglycerol => CMP + H+ + 1,2-ditetradecanoyl-sn-glycerol 3-phosphate (rxn08200; conditional)
  requires: CDP-diacylglycerol pyrophosphatase (EC 3.6.1.26)
H2O + 1,2-ditetradecanoyl-sn-glycerol 3-phosphate <=> H+ + Myristic acid + 2-tetradecanoyl-sn-glycerol 3-phosphate (rxn09124; conditional)
  requires: Phospholipase A1 precursor (EC 3.1.1.32, EC 3.1.1.4)
H+ [extracellular] + Myristic acid [extracellular] <=> H+ [cytosol] + Myristic acid [cytosol] (rxn10163; conditional)
  requires: Long-chain fatty acid transport protein
H2O + CDP-1,2-ditetradec-7-enoylglycerol => CMP + H+ + 1,2-ditetradec-7-enoyl-sn-glycerol 3-phosphate (rxn08201; conditional)
  requires: CDP-diacylglycerol pyrophosphatase (EC 3.6.1.26)
H2O + 1,2-ditetradec-7-enoyl-sn-glycerol 3-phosphate => H+ + tetradecenoate + 2-tetradec-7-enoyl-sn-glycerol 3-phosphate (rxn09125; conditional)
  requires: Phospholipase A1 precursor (EC 3.1.1.32, EC 3.1.1.4)
H2O + CDP-1,2-dihexadecanoylglycerol => CMP + H+ + 1,2-dihexadecanoyl-sn-glycerol 3-phosphate (rxn08202; conditional)
  requires: CDP-diacylglycerol pyrophosphatase (EC 3.6.1.26)
H2O + 1,2-dihexadecanoyl-sn-glycerol 3-phosphate <=> H+ + Palmitate + 2-hexadecanoyl-sn-glycerol 3-phosphate (rxn09126; conditional)
  requires: Phospholipase A1 precursor (EC 3.1.1.32, EC 3.1.1.4)
H+ [extracellular] + Palmitate [extracellular] <=> H+ [cytosol] + Palmitate [cytosol] (rxn10162; conditional)
  requires: Long-chain fatty acid transport protein
H2O + CDP-1,2-dihexadec-9-enoylglycerol => CMP + H+ + 1,2-dihexadec-9-enoyl-sn-glycerol 3-phosphate (rxn08203; conditional)
  requires: CDP-diacylglycerol pyrophosphatase (EC 3.6.1.26)
H2O + 1,2-dihexadec-9-enoyl-sn-glycerol 3-phosphate <=> H+ + hexadecenoate + 2-hexadec-9-enoyl-sn-glycerol 3-phosphate (rxn09127; conditional)
  requires: Phospholipase A1 precursor (EC 3.1.1.32, EC 3.1.1.4)
H2O + CDP-1,2-dioctadecanoylglycerol => CMP + H+ + 1,2-dioctadecanoyl-sn-glycerol 3-phosphate (rxn08204; conditional)
  requires: CDP-diacylglycerol pyrophosphatase (EC 3.6.1.26)
H2O + 1,2-dioctadecanoyl-sn-glycerol 3-phosphate <=> H+ + ocdca + 2-octadecanoyl-sn-glycerol 3-phosphate (rxn09128; conditional)
  requires: Phospholipase A1 precursor (EC 3.1.1.32, EC 3.1.1.4) OR Phospholipase A1 (EC 3.1.1.32) (EC 3.1.1.4)
H+ [extracellular] + ocdca [extracellular] <=> H+ [cytosol] + ocdca [cytosol] (rxn10161; conditional)
  requires: Long-chain fatty acid transport protein
H2O + CDP-1,2-dioctadec-11-enoylglycerol => CMP + H+ + 1,2-dioctadec-11-enoyl-sn-glycerol 3-phosphate (rxn08205; conditional)
  requires: CDP-diacylglycerol pyrophosphatase (EC 3.6.1.26)
H2O + 1,2-dioctadec-11-enoyl-sn-glycerol 3-phosphate <=> H+ + octadecenoate + 2-octadec-11-enoyl-sn-glycerol 3-phosphate (rxn09129; conditional)
  requires: Phospholipase A1 precursor (EC 3.1.1.32, EC 3.1.1.4)
Carnitinyl-CoA <=> H2O + crotonobetainyl-CoA (rxn08258; conditional)
  requires: Carnitinyl-CoA dehydratase (EC 4.2.1.-) OR Carnitinyl-CoA dehydratase (EC 4.2.1.149)
ATP + 1,2-Diacyl-sn-glycerol didodecanoyl => ADP + 1,2-didodecanoyl-sn-glycerol 3-phosphate (rxn08294; conditional)
  requires: Diacylglycerol kinase (EC 2.7.1.107)
H2O + 1,2-didodecanoyl-sn-glycerol 3-phosphate <=> 2 H+ + ddca + 1-dodecanoyl-sn-glycerol 3-phosphate (rxn09144; conditional)
  requires: Phospholipase A1 precursor (EC 3.1.1.32, EC 3.1.1.4)
ATP + 1,2-Diacyl-sn-glycerol ditetradecanoyl => ADP + 1,2-ditetradecanoyl-sn-glycerol 3-phosphate (rxn08295; conditional)
  requires: Diacylglycerol kinase (EC 2.7.1.107)
H2O + 1,2-ditetradecanoyl-sn-glycerol 3-phosphate <=> 2 H+ + Myristic acid + 1-tetradecanoyl-sn-glycerol 3-phosphate (rxn09145; conditional)
  requires: Phospholipase A1 precursor (EC 3.1.1.32, EC 3.1.1.4)
ATP + 1,2-Diacyl-sn-glycerol ditetradec-7-enoyl => ADP + 1,2-ditetradec-7-enoyl-sn-glycerol 3-phosphate (rxn08296; conditional)
  requires: Diacylglycerol kinase (EC 2.7.1.107)
H2O + 1,2-ditetradec-7-enoyl-sn-glycerol 3-phosphate => H+ + tetradecenoate + 1-tetradec-7-enoyl-sn-glycerol 3-phosphate (rxn09146; conditional)
  requires: Phospholipase A1 precursor (EC 3.1.1.32, EC 3.1.1.4)
ATP + 1,2-Diacyl-sn-glycerol dihexadecanoyl => ADP + 1,2-dihexadecanoyl-sn-glycerol 3-phosphate (rxn08297; conditional)
  requires: Diacylglycerol kinase (EC 2.7.1.107)
H2O + 1,2-dihexadecanoyl-sn-glycerol 3-phosphate <=> H+ + Palmitate + 1-hexadecanoyl-sn-glycerol 3-phosphate (rxn09147; conditional)
  requires: Phospholipase A1 precursor (EC 3.1.1.32, EC 3.1.1.4)
ATP + 1,2-Diacyl-sn-glycerol dihexadec-9-enoyl => ADP + 1,2-dihexadec-9-enoyl-sn-glycerol 3-phosphate (rxn08298; conditional)
  requires: Diacylglycerol kinase (EC 2.7.1.107)
H2O + 1,2-dihexadec-9-enoyl-sn-glycerol 3-phosphate <=> H+ + hexadecenoate + 1-hexadec-9-enoyl-sn-glycerol 3-phosphate (rxn09148; conditional)
  requires: Phospholipase A1 precursor (EC 3.1.1.32, EC 3.1.1.4)
ATP + 1,2-Diacyl-sn-glycerol dioctadecanoyl => ADP + 1,2-dioctadecanoyl-sn-glycerol 3-phosphate (rxn08299; conditional)
  requires: Diacylglycerol kinase (EC 2.7.1.107)
H2O + 1,2-dioctadecanoyl-sn-glycerol 3-phosphate <=> 2 H+ + ocdca + 1-octadecanoyl-sn-glycerol 3-phosphate (rxn09149; conditional)
  requires: Phospholipase A1 precursor (EC 3.1.1.32, EC 3.1.1.4)
ATP + 1,2-Diacyl-sn-glycerol dioctadec-11-enoyl <=> ADP + 1,2-dioctadec-11-enoyl-sn-glycerol 3-phosphate (rxn08300; conditional)
  requires: Diacylglycerol kinase (EC 2.7.1.107)
H2O + 1,2-dioctadec-11-enoyl-sn-glycerol 3-phosphate <=> H+ + octadecenoate + 1-octadec-11-enoyl-sn-glycerol 3-phosphate (rxn09150; conditional)
  requires: Phospholipase A1 precursor (EC 3.1.1.32, EC 3.1.1.4)
H2O + Phosphatidylglycerophosphate didodecanoyl => Phosphate + H+ + Phosphatidylglycerol didodecanoyl (rxn09101; conditional)
  requires: Phosphatidylglycerophosphatase A (EC 3.1.3.27) OR Phosphatidylglycerophosphatase B (EC 3.1.3.27)
H2O + Phosphatidylglycerol didodecanoyl <=> H+ + ddca + 2-Acyl-sn-glycero-3-phosphoglycerol dodecanoyl (rxn09137; conditional)
  requires: Phospholipase A1 precursor (EC 3.1.1.32, EC 3.1.1.4)
H2O + Phosphatidylglycerophosphate ditetradecanoyl => Phosphate + H+ + Phosphatidylglycerol ditetradecanoyl (rxn09102; conditional)
  requires: Phosphatidylglycerophosphatase A (EC 3.1.3.27) OR Phosphatidylglycerophosphatase B (EC 3.1.3.27)
H2O + Phosphatidylglycerol ditetradecanoyl <=> H+ + Myristic acid + 2-Acyl-sn-glycero-3-phosphoglycerol tetradecanoyl (rxn09138; conditional)
  requires: Phospholipase A1 precursor (EC 3.1.1.32, EC 3.1.1.4)
H2O + Phosphatidylglycerophosphate ditetradec-7-enoyl => Phosphate + H+ + Phosphatidylglycerol ditetradec-7-enoyl (rxn09103; conditional)
  requires: Phosphatidylglycerophosphatase A (EC 3.1.3.27) OR Phosphatidylglycerophosphatase B (EC 3.1.3.27)
H2O + Phosphatidylglycerol ditetradec-7-enoyl => H+ + tetradecenoate + 2-Acyl-sn-glycero-3-phosphoglycerol tetradec-7-enoyl (rxn09139; conditional)
  requires: Phospholipase A1 precursor (EC 3.1.1.32, EC 3.1.1.4)
H2O + Phosphatidylglycerophosphate dihexadecanoyl => Phosphate + H+ + Phosphatidylglycerol dihexadecanoyl (rxn09104; conditional)
  requires: Phosphatidylglycerophosphatase A (EC 3.1.3.27) OR Phosphatidylglycerophosphatase B (EC 3.1.3.27)
H2O + Phosphatidylglycerol dihexadecanoyl <=> H+ + Palmitate + 2-Acyl-sn-glycero-3-phosphoglycerol hexadecanoyl (rxn09140; conditional)
  requires: Phospholipase A1 precursor (EC 3.1.1.32, EC 3.1.1.4)
H2O + Phosphatidylglycerophosphate dihexadec-9-enoyl => Phosphate + H+ + Phosphatidylglycerol dihexadec-9-enoyl (rxn09105; conditional)
  requires: Phosphatidylglycerophosphatase A (EC 3.1.3.27) OR Phosphatidylglycerophosphatase B (EC 3.1.3.27)
H2O + Phosphatidylglycerol dihexadec-9-enoyl <=> H+ + hexadecenoate + 2-Acyl-sn-glycero-3-phosphoglycerol hexadec-9-enoyl (rxn09141; conditional)
  requires: Phospholipase A1 precursor (EC 3.1.1.32, EC 3.1.1.4)
H2O + Phosphatidylglycerophosphate dioctadecanoyl => Phosphate + H+ + Phosphatidylglycerol dioctadecanoyl (rxn09106; conditional)
  requires: Phosphatidylglycerophosphatase A (EC 3.1.3.27) OR Phosphatidylglycerophosphatase B (EC 3.1.3.27)
H2O + Phosphatidylglycerol dioctadecanoyl <=> H+ + ocdca + 2-Acyl-sn-glycero-3-phosphoglycerol octadecanoyl (rxn09142; conditional)
  requires: Phospholipase A1 precursor (EC 3.1.1.32, EC 3.1.1.4)
H2O + Phosphatidylglycerophosphate dioctadec-11-enoyl => Phosphate + H+ + Phosphatidylglycerol dioctadec-11-enoyl (rxn09107; conditional)
  requires: Phosphatidylglycerophosphatase A (EC 3.1.3.27) OR Phosphatidylglycerophosphatase B (EC 3.1.3.27)
H2O + Phosphatidylglycerol dioctadec-11-enoyl <=> H+ + octadecenoate + 2-Acyl-sn-glycero-3-phosphoglycerol octadec-11-enoyl (rxn09143; conditional)
  requires: Phospholipase A1 precursor (EC 3.1.1.32, EC 3.1.1.4)
H2O + phosphatidylethanolamine didodecanoyl <=> H+ + ddca + 2-Acyl-sn-glycero-3-phosphoethanolamine dodecanoyl (rxn09130; conditional)
  requires: Phospholipase A1 precursor (EC 3.1.1.32, EC 3.1.1.4)
H2O + phosphatidylethanolamine ditetradecanoyl <=> H+ + Myristic acid + 2-Acyl-sn-glycero-3-phosphoethanolamine tetradecanoyl (rxn09131; conditional)
  requires: Phospholipase A1 precursor (EC 3.1.1.32, EC 3.1.1.4)
H2O + phosphatidylethanolamine ditetradec-7-enoyl => H+ + tetradecenoate + 2-Acyl-sn-glycero-3-phosphoethanolamine tetradec-7-enoyl (rxn09132; conditional)
  requires: Phospholipase A1 precursor (EC 3.1.1.32, EC 3.1.1.4)
H2O + phosphatidylethanolamine dihexadecanoyl <=> H+ + Palmitate + 2-Acyl-sn-glycero-3-phosphoethanolamine (n-C16:0) (rxn09133; conditional)
  requires: Phospholipase A1 precursor (EC 3.1.1.32, EC 3.1.1.4)
H2O + phosphatidylethanolamine dihexadec-9enoyl <=> H+ + hexadecenoate + 2-Acyl-sn-glycero-3-phosphoethanolamine hexadec-9-enoyl (rxn09134; conditional)
  requires: Phospholipase A1 precursor (EC 3.1.1.32, EC 3.1.1.4)
H2O + phosphatidylethanolamine dioctadecanoyl <=> H+ + ocdca + 2-Acyl-sn-glycero-3-phosphoethanolamine (n-C18:0) (rxn09135; conditional)
  requires: Phospholipase A1 precursor (EC 3.1.1.32, EC 3.1.1.4)
H2O + phosphatidylethanolamine dioctadec-11-enoyl <=> H+ + octadecenoate + 2-Acyl-sn-glycero-3-phosphoethanolamine octadec-11-enoyl (rxn09136; conditional)
  requires: Phospholipase A1 precursor (EC 3.1.1.32, EC 3.1.1.4)
H2O + phosphatidylethanolamine didodecanoyl <=> H+ + ddca + 1-Acyl-sn-glycero-3-phosphoethanolamine dodecanoyl (rxn09151; conditional)
  requires: Phospholipase A1 precursor (EC 3.1.1.32, EC 3.1.1.4)
H2O + phosphatidylethanolamine ditetradecanoyl <=> H+ + Myristic acid + 1-Acyl-sn-glycero-3-phosphoethanolamine tetradecanoyl (rxn09152; conditional)
  requires: Phospholipase A1 precursor (EC 3.1.1.32, EC 3.1.1.4)
H2O + phosphatidylethanolamine ditetradec-7-enoyl => H+ + tetradecenoate + 1-Acyl-sn-glycero-3-phosphoethanolamine tetradec-7-enoyl (rxn09153; conditional)
  requires: Phospholipase A1 precursor (EC 3.1.1.32, EC 3.1.1.4)
H2O + phosphatidylethanolamine dihexadecanoyl <=> H+ + Palmitate + 1-Acyl-sn-glycero-3-phosphoethanolamine hexadecanoyl (rxn09154; conditional)
  requires: Phospholipase A1 precursor (EC 3.1.1.32, EC 3.1.1.4)
H2O + phosphatidylethanolamine dihexadec-9enoyl <=> H+ + hexadecenoate + 1-Acyl-sn-glycero-3-phosphoethanolamine hexadec-9-enoyl (rxn09155; conditional)
  requires: Phospholipase A1 precursor (EC 3.1.1.32, EC 3.1.1.4)
H2O + phosphatidylethanolamine dioctadecanoyl <=> 3 H+ + ocdca + L-2-Lysophosphatidylethanolamine (rxn09156; conditional)
  requires: Phospholipase A1 precursor (EC 3.1.1.32, EC 3.1.1.4)
H2O + phosphatidylethanolamine dioctadec-11-enoyl <=> H+ + L-2-Lysophosphatidylethanolamine + octadecenoate (rxn09157; conditional)
  requires: Phospholipase A1 precursor (EC 3.1.1.32, EC 3.1.1.4)
ATP + 1,2-Diisoheptadecanoyl-sn-glycerol <=> ADP + 1,2-diisoheptadecanoyl-sn-glycerol 3-phosphate (rxn10253; conditional)
  requires: Diacylglycerol kinase (EC 2.7.1.107)
ATP + 1,2-Dianteisoheptadecanoyl-sn-glycerol <=> ADP + 1,2-dianteisoheptadecanoyl-sn-glycerol 3-phosphate (rxn10254; conditional)
  requires: Diacylglycerol kinase (EC 2.7.1.107)
ATP + 1,2-Diisotetradecanoyl-sn-glycerol <=> ADP + 1,2-diisotetradecanoyl-sn-glycerol 3-phosphate (rxn10255; conditional)
  requires: Diacylglycerol kinase (EC 2.7.1.107)
ATP + 1,2-Diisopentadecanoyl-sn-glycerol <=> ADP + 1,2-diisopentadecanoyl-sn-glycerol 3-phosphate (rxn10256; conditional)
  requires: Diacylglycerol kinase (EC 2.7.1.107)
ATP + 1,2-Dianteisopentadecanoyl-sn-glycerol <=> ADP + 1,2-dianteisopentadecanoyl-sn-glycerol 3-phosphate (rxn10257; conditional)
  requires: Diacylglycerol kinase (EC 2.7.1.107)
ATP + 1,2-Diisohexadecanoyl-sn-glycerol => ADP + 1,2-diisohexadecanoyl-sn-glycerol 3-phosphate (rxn10258; conditional)
  requires: Diacylglycerol kinase (EC 2.7.1.107)
H2O + Diisoheptadecanoylphosphatidylglycerophosphate => Phosphate + H+ + Diisoheptadecanoylphosphatidylglycerol (rxn10265; conditional)
  requires: Phosphatidylglycerophosphatase A (EC 3.1.3.27) OR Phosphatidylglycerophosphatase B (EC 3.1.3.27)
2 Diisoheptadecanoylphosphatidylglycerol <=> Glycerol + Isoheptadecanoylcardiolipin (B. subtilis) (rxn10337; conditional)
  requires: Cardiolipin synthetase (EC 2.7.8.-)
H2O + Dianteisoheptadecanoylphosphatidylglycerophosphate => Phosphate + H+ + Dianteisoheptadecanoylphosphatidylglycerol (rxn10266; conditional)
  requires: Phosphatidylglycerophosphatase A (EC 3.1.3.27) OR Phosphatidylglycerophosphatase B (EC 3.1.3.27)
2 Dianteisoheptadecanoylphosphatidylglycerol <=> Glycerol + Anteisoheptadecanoylcardiolipin (B. subtilis) (rxn10338; conditional)
  requires: Cardiolipin synthetase (EC 2.7.8.-)
H2O + Diisotetradecanoylphosphatidylglycerophosphate => Phosphate + H+ + Diisotetradecanoylphosphatidylglycerol (rxn10267; conditional)
  requires: Phosphatidylglycerophosphatase A (EC 3.1.3.27) OR Phosphatidylglycerophosphatase B (EC 3.1.3.27)
2 Diisotetradecanoylphosphatidylglycerol <=> Glycerol + Isotetradecanoylcardiolipin (B. subtilis) (rxn10339; conditional)
  requires: Cardiolipin synthetase (EC 2.7.8.-)
H2O + Diisopentadecanoylphosphatidylglycerophosphate => Phosphate + H+ + Diisopentadecanoylphosphatidylglycerol (rxn10268; conditional)
  requires: Phosphatidylglycerophosphatase A (EC 3.1.3.27) OR Phosphatidylglycerophosphatase B (EC 3.1.3.27)
2 Diisopentadecanoylphosphatidylglycerol <=> Glycerol + Isopentadecanoylcardiolipin (B. subtilis) (rxn10340; conditional)
  requires: Cardiolipin synthetase (EC 2.7.8.-)
H2O + Dianteisopentadecanoylphosphatidylglycerophosphate => Phosphate + H+ + Dianteisopentadecanoylphosphatidylglycerol (rxn10269; conditional)
  requires: Phosphatidylglycerophosphatase A (EC 3.1.3.27) OR Phosphatidylglycerophosphatase B (EC 3.1.3.27)
2 Dianteisopentadecanoylphosphatidylglycerol <=> Glycerol + Anteisopentadecanoylcardiolipin (B. subtilis) (rxn10341; conditional)
  requires: Cardiolipin synthetase (EC 2.7.8.-)
H2O + Diisohexadecanoylphosphatidylglycerophosphate => Phosphate + H+ + Diisohexadecanoylphosphatidylglycerol (rxn10270; conditional)
  requires: Phosphatidylglycerophosphatase A (EC 3.1.3.27) OR Phosphatidylglycerophosphatase B (EC 3.1.3.27)
2 Diisohexadecanoylphosphatidylglycerol <=> Glycerol + Isohexadecanoylcardiolipin (B. subtilis) (rxn10342; conditional)
  requires: Cardiolipin synthetase (EC 2.7.8.-)
Isopentenyldiphosphate + all-trans-Heptaprenyl diphosphate => PPi + H+ + Farnesylfarnesylgeraniol (rxn12008; conditional)
  requires: Octaprenyl diphosphate synthase (EC 2.5.1.90) OR Solanesyl diphosphate synthase (EC 2.5.1.11)
Isopentenyldiphosphate + Farnesylfarnesylgeraniol => PPi + H+ + Solanesyl diphosphate (rxn05028; conditional)
  requires: Solanesyl diphosphate synthase (EC 2.5.1.11)
H+ [extracellular] + Acetoacetate [extracellular] <=> H+ [cytosol] + Acetoacetate [cytosol] (rxn05484; conditional)
  requires: Short chain fatty acids transporter
H+ [extracellular] + Butyrate [extracellular] <=> H+ [cytosol] + Butyrate [cytosol] (rxn05683; conditional)
  requires: Short chain fatty acids transporter
H2O + Phosphatidylglycerol didodecanoyl <=> H+ + ddca + 1-Acyl-sn-glycero-3-phosphoglycerol dodecanoyl (rxn09158; conditional)
  requires: Phospholipase A1 precursor (EC 3.1.1.32, EC 3.1.1.4)
H2O + Phosphatidylglycerol ditetradecanoyl <=> H+ + Myristic acid + 1-Acyl-sn-glycero-3-phosphoglycerol tetradecanoyl (rxn09159; conditional)
  requires: Phospholipase A1 precursor (EC 3.1.1.32, EC 3.1.1.4)
H2O + Phosphatidylglycerol ditetradec-7-enoyl => H+ + tetradecenoate + 1-Acyl-sn-glycero-3-phosphoglycerol tetradec-7-enoyl (rxn09160; conditional)
  requires: Phospholipase A1 precursor (EC 3.1.1.32, EC 3.1.1.4)
H2O + Phosphatidylglycerol dihexadecanoyl <=> H+ + Palmitate + 1-Acyl-sn-glycero-3-phosphoglycerol hexadecanoyl (rxn09161; conditional)
  requires: Phospholipase A1 precursor (EC 3.1.1.32, EC 3.1.1.4)
H2O + Phosphatidylglycerol dihexadec-9-enoyl <=> H+ + hexadecenoate + 1-Acyl-sn-glycero-3-phosphoglycerol hexadec-9-enoyl (rxn09162; conditional)
  requires: Phospholipase A1 precursor (EC 3.1.1.32, EC 3.1.1.4)
H2O + Phosphatidylglycerol dioctadecanoyl <=> H+ + ocdca + 1-Acyl-sn-glycero-3-phosphoglycerol octadecanoyl (rxn09163; conditional)
  requires: Phospholipase A1 precursor (EC 3.1.1.32, EC 3.1.1.4)
H2O + Phosphatidylglycerol dioctadec-11-enoyl <=> H+ + octadecenoate + 1-Acyl-sn-glycero-3-phosphoglycerol octadec-11-enoyl (rxn09164; conditional)
  requires: Phospholipase A1 precursor (EC 3.1.1.32, EC 3.1.1.4)
2 Phosphatidylglycerol dihexadecanoyl <=> Glycerol + Palmitoylcardiolipin (B. subtilis) (rxn10334; conditional)
  requires: Cardiolipin synthetase (EC 2.7.8.-)
2 Phosphatidylglycerol ditetradecanoyl <=> Glycerol + Myristoylcardiolipin (B. subtilis) (rxn10335; conditional)
  requires: Cardiolipin synthetase (EC 2.7.8.-)
2 Phosphatidylglycerol dioctadecanoyl <=> Glycerol + Stearoylcardiolipin (B. subtilis) (rxn10336; conditional)
  requires: Cardiolipin synthetase (EC 2.7.8.-) OR (Cardiolipin synthase (EC 2.7.8.-) bacterial type ClsB, has minor trans-phosphatidylation activity converting PE to PG AND Cardiolipin synthase (EC 2.7.8.-) phosphatidylethanolamine-utilizing, bacterial type ClsC)
(R)-3-Hydroxybutanoate [extracellular] <=> (R)-3-Hydroxybutanoate [cytosol] (rxn12405; conditional)
  requires: D-beta-hydroxybutyrate permease

These steps belong to the pathway Fatty Acids, Lipids, and Isoprenoids.